glycerol teichoic acid (n=25), unlinked, D-ala substituted (cpd16076) in ModelSEED biochemistry

BiGG gtca1, gtca2, gtca3

Formed in:
- 25 UDP-glucose + N-Acetyl-D-glucosamine + 25 CDPglycerol + UDP-N-acetyl-D-mannosamine <=> 26 UDP + 25 CMP + 51 H+ + glycerol teichoic acid (n=25), unlinked, D-ala substituted (rxn10890)
Consumed in:
- 2 glycerol teichoic acid (n=25), unlinked, + 2 glycerol teichoic acid (n=25), unlinked, unsubstituted + 2 glycerol teichoic acid (n=25), unlinked, D-ala substituted <=> Glucosyl Phosphoglycerol (SA) (rxn10861)